Pathway figure: Novel antifibrotic therapies in systemic sclerosis (SSc)
Paper: The scientific basis for novel treatments of systemic sclerosis. Christian Beyer, et al. F1000 Med Rep. 2009;1:95. PMC2948335, Figure 1
Candidate Homo sapiens genes, from OCR of the figure and alias matching: HDAC1, SIRT4, HDAC9, SIRT6, SRC, SIRT1, SIRT3, SIRT5, PDGFRA, MTTP, HDAC6, SMAD9, SIRT2, HDAC11, HDAC10, HDAC5, SMAD7, HDAC8, SMAD3, HDAC3, SIRT7, HDAC4, SMAD2, PDGFRB, DNMT1, HDAC7, SMAD1, SMAD4, SMAD6, SMAD5, HDAC2

Caption: Excessive accumulation of extracellular matrix (ECM) causes severe tissue fibrosis in SSc. Antifibrotic therapies target profibrotic pathways in fibroblasts, the main producers of ECM. 1CAT-192 anti-transforming growth factor-b antibodies (TGF-ab) catch TGF-β molecules (TGF), which would bind to TGF-β receptors (TGFR) to activate potent profibrotic pathways. Smad molecules, including Smad 3, as well as the Abelson kinase (Abl) are downstream mediators of the profibrotic TGF-β pathway. 2Receptor tyrosine kinase inhibitors (RTKI) can block several profibrotic signaling cascades. Imatinib and nilotinib inhibit both Abl and the platelet-derived growth factor receptor (PDGFR). In addition to Abl and PDGFR, dasatinib blocks Src kinases (Src). 3The thiazolidinediones, a group of peroxisome proliferator-activated receptor-gamma agonists (PPARγA), bind to their intra-nuclear receptors to inhibit ECM production. 4Histone deacetylase inhibitors (HDACI) as well as 5DNA methyltransferase inhibitors (DNMTI) decrease ECM production by modifying gene transcription.
